MNXR179029: TRANS-RXNAVI-27596.ce.brachyexp.CPD0-1052_CPD0-1052

Reaction: PMF (MNXM01) [side 1] + octyl 2-acetamido-2-deoxy-alpha-D-glucopyranoside (MNXM1107589) [side 2] = PMF (MNXM01) [side 2] + octyl 2-acetamido-2-deoxy-alpha-D-glucopyranoside (MNXM1107589) [side 1]
Mass and charge balanced. Transport between compartments.
Compounds:
- PMF (MNXM01; mnx:PMF), H, charge 1, SMILES [H+]
- octyl 2-acetamido-2-deoxy-alpha-D-glucopyranoside (MNXM1107589; metacycM:CPD0-1052), C16H31NO6, charge 0, SMILES CCCCCCCCO[C@H]1O[C@H](CO)[C@@H](O)[C@H](O)[C@H]1NC(C)=O

The same reaction in each source database:
- ModelSEED rxn29844 (TRANS-RXNAVI-27596.ce.brachyexp.CPD0-1052_CPD0-1052): H+ [inside] + GlcNAcp-alpha-octyl [outside] = H+ [outside] + GlcNAcp-alpha-octyl [inside]
